# The 4 TMS PF05225 (PF0225) Family (TC 9.B.199)

Transporter Classification Database family. Class 9: Incompletely Characterized Transport Systems; subclass 9.B: Putative transport proteins.

The PF05225 family consists of uncharacterized 4 TMS proteins containing the conserved Pfam domain UPF0220 (Attwood et al. 2016). Some members of the family appear to be involved in vacuolar protein trafficking in yeast (Schluter et al. 2008). Additionally, targeted degradation of integral membrane proteins is ensured by a complex network of proteins, among which the endosomal sorting complex required for transport (ESCRT) plays a central role (Isono and Kalinowska 2017) (see 9.B.199.1.7).